Pathway figure: General overview of disease progression
Paper: Decoding the enigma of antiviral crisis: Does one target molecule regulate all?. Abdullah Mahmud-Al-Rafat, et al. Cytokine. 2019 Mar;115:13-23. PMC7129598, F1
Automatic matches of the figure's words to Homo sapiens gene names (unchecked): FAS, GC, TNF, IL1B, ADAM17

Caption: General overview of disease progression. A: Virus detected by innate immune cells (macrophage, dendritic cell). Innate immune cells show immune response by secretion of major pro-inflammatory cytokine IL-6 and TNF. GC and IL-10 are also activated by negative feedback system. B: Apoptotic proteins activated by GC, IL-10 and TNF. Necrosis/apoptosis results in lymphocytopenia. ADAM-17 is activated. C: Two different signaling pathway of IL-6. Trans signaling (marked in red arrow) continues the pro-inflammatory response. Classical signaling (marked in blue arrow) facilitates anti-inflammatory response. (For interpretation of the references to colour in this figure legend, the reader is referred to the web version of this article.)
